MNXR111867: R08315

Reaction: 2,3-Dihydroxycarbamazepine = 3-Hydroxycarbamazepine
Not balanced or not checked.

The same reaction in each source database:
- KEGG R08315: 3-Hydroxycarbamazepine <=> 2,3-Dihydroxycarbamazepine
- ModelSEED rxn11843 (R08315): 3-Hydroxycarbamazepine = 2,3-Dihydroxycarbamazepine
